# Landiolol (USAN/INN)
KEGG drug D12410

## Properties
* Formula: C25H39N3O8
* Exact mass: 509.2737
* Mol weight: 509.59

## Efficacy
* Antiarrhythmic, beta1-Adrenergic receptor antagonist

## Pathways of the targets
* Neuroactive ligand-receptor interaction (hsa04080)
* Adrenergic signaling in cardiomyocytes (hsa04261)

## Class
* Cardiovascular agent
* DG01466 Adrenergic receptor antagonist
* DG01464 beta-Adrenergic receptor antagonist (Beta blocker)
* DG01461 beta1-Adrenergic receptor antagonist
* DG01653 Antiarrhythmics
* DG01806 Class II antiarrhythmic agent

## Comment
* Short-term reduction of ventricular rate in patients with supraventricular tachycardia including atrial fibrillation and atrial flutter
* Product (DG03235):  D01847<JP/US>
